USH1C (Homo sapiens): relations recorded in Comparative Toxicogenomics Database
Gene-to-gene relations here were derived automatically, often by joining two papers through a shared chemical. They need not mean that one gene acts on the other.

USH1C is affected by Aflatoxin B2 alpha [PMID 30157460]; CGP 52608 [PMID 28238834]; N(alpha)-methyl-L-tryptophan [PMID 31054353]; S-(1,2-dichlorovinyl)-L-cysteine [PMID 35811015]; Zinc deficiency [PMID 15984569]; aflatoxin B1 [PMID 30157460]; benzo[a]pyrene [PMID 27901495, 30157460]; benzo[e]pyrene [PMID 30157460]; bisphenol A [PMID 31601247]; cadmium atom [PMID 35301059]; cisplatin [PMID 27392435]; cobalt dichloride [PMID 19376846]; dicrotophos [PMID 28302478]; entinostat [PMID 27188386]; lipopolysaccharide [PMID 35811015]; menadione [PMID 20044591]; methapyrilene [PMID 30157460]; rotenone [PMID 29955902]; silicon dioxide [PMID 25895662]; sodium arsenite [PMID 28589171]; sulforaphane [PMID 31838189]; trichostatin A [PMID 28542535]; valproic acid [PMID 25979313, 29154799].
USH1C is in a complex with RORA.